Hippo-YAP pathway: new connections between regulation of organ size and cancer
The Hippo-YAP pathway: new connections between regulation of organ size and cancer. Bin Zhao, et al. Curr Opin Cell Biol. ;20(6):638-646. PMC3296452, F1

Corresponding components in Drosophila and mammals are shown in the same color. The abbreviations used are as follows: Ex (Expanded), Mer (Merlin, also called NF2), Hpo (Hippo), Sav (Salvador), Mats (Mob as tumor suppressor), Wts (Warts), Yki (Yorkie), Sd (Scalloped), Mst (Mst1/2, also called STK4 and STK3, Hpo homolog), WW45 (Sav homolog), Mob (Mps One Binder kinase activator-like 1A/B, MOBKL1A/B, Mats homolog), Lats (Lats1/2, Wts homolog), YAP (Yes-associated protein, Yki homolog), TAZ (transcriptional co-activator with PDZ-binding motif, also called WWTR1, Yki homolog), and TEAD (TEA domain family member 1/2/3/4). Dashed arrows indicate unknown biochemical mechanism and question marks denote unknown components.

Text mining of the figure suggests these Drosophila melanogaster genes: Mer, sav, mats, wts, mst, yki, Taz, On, sd
